Tricarboxylic acid cycle and glyoxylate/dicarboxylate metabolism in an organism that the file does not name
Subsystem of OptFlux repository model iWV1314, a genome-scale metabolic model of an organism that the file does not name. It holds 50 reactions and 54 genes.

- FADH2_C27H35N9O15P2 [mitochondria] + fumarate_C4H4O4 [cytosol] => FAD_C27H33N9O15P2 [mitochondria] + succinate_C4H6O4 [cytosol]. Fumarate reductase (flavoprotein subunit) (EC 1.3.99.1), encoded by AO090003000831.
- H2O_H2O + glycoaldehyde + NAD(+)_C21H27N7O14P2 <=> glycolate_C2H4O3 + NADH_C21H29N7O14P2 in the peroxisome. Glycolaldehyde dehydrogenase (EC 1.2.1.21), no gene assigned.
- glycolate_C2H4O3 + oxygen => hydrogen peroxide_H2O2 + glyoxylate_C2H2O3 in the peroxisome. Glycolate oxidase (EC 1.1.3.15), encoded by AO090010000085.
- H2O_H2O + acetyl-CoA_C23H38N7O17P3S + glyoxylate_C2H2O3 => coenzyme A_C21H36N7O16P3S + (S)-malate_C4H6O5 in the peroxisome. Malate synthase (EC 2.3.3.9), encoded by AO090009000557.
- glycolate_C2H4O3 + oxygen => hydrogen peroxide_H2O2 + glyoxylate_C2H2O3 in the peroxisome. Glycolate oxidase (EC 1.1.3.15), encoded by AO090010000623.
- glycolate_C2H4O3 + oxygen => hydrogen peroxide_H2O2 + glyoxylate_C2H2O3 in the peroxisome. Glycolate oxidase (EC 1.1.3.15), encoded by AO090138000044.
- glycolate_C2H4O3 + oxygen => hydrogen peroxide_H2O2 + glyoxylate_C2H2O3 in the peroxisome. Glycolate oxidase (EC 1.1.3.15), encoded by AO090026000735.
- NADP(+)_C21H28N7O17P3 + glycolate_C2H4O3 => NADPH_C21H30N7O17P3 + glyoxylate_C2H2O3 in the peroxisome. Glyoxylate reductase (EC 1.1.1.79), encoded by AO090011000368.
- NADP(+)_C21H28N7O17P3 + glycolate_C2H4O3 => NADPH_C21H30N7O17P3 + glyoxylate_C2H2O3 in the peroxisome. Glyoxylate reductase (EC 1.1.1.79), encoded by AO090023000508.
- NADP(+)_C21H28N7O17P3 + glycolate_C2H4O3 => NADPH_C21H30N7O17P3 + glyoxylate_C2H2O3 in the peroxisome. Glyoxylate reductase (EC 1.1.1.79), encoded by AO090003001032.
- D-glycerate_C3H6O4 + NAD(+)_C21H27N7O14P2 <=> NADH_C21H29N7O14P2 + 3-hydroxypyruvate_C3H4O4 in the peroxisome. Hydroxypyruvate reductase (EC 1.1.1.29), encoded by AO090012000231.
- isocitrate_C6H8O7 => succinate_C4H6O4 + glyoxylate_C2H2O3 in the peroxisome. Isocitrate lyase (EC 4.1.3.1), encoded by AO090009000219.
- ATP_C10H16N5O13P3 + coenzyme A_C21H36N7O16P3S + citrate_C6H8O7 => phosphate_H3O4P + ADP_C10H15N5O10P2 + acetyl-CoA_C23H38N7O17P3S + oxaloacetate_C4H4O5 in the cytosol. ATP citrate synthase (EC 2.3.3.8), encoded by AO090023000205 and AO090023000206.
- H2O_H2O + oxaloacetate_C4H4O5 => oxalate_C2H2O4 + acetate_C2H4O2 in the cytosol. Carboxyphosphonoenolpyruvate phosphonomutase (EC 3.7.1.1), encoded by AO090701000233.
- citrate_C6H8O7 <=> oxaloacetate_C4H4O5 + acetate_C2H4O2 in the cytosol. Citrate lyase (EC 4.1.3.6), encoded by AO090009000285.
- H2O_H2O + oxaloacetate_C4H4O5 => oxalate_C2H2O4 + acetate_C2H4O2 in the cytosol. Carboxyphosphonoenolpyruvate phosphonomutase (EC 3.7.1.1), encoded by AO090701000316.
- oxalate_C2H2O4 => formate_CH2O2 + CO2_CO2 in the cytosol. Oxalate decarboxylase (EC 4.1.1.2), encoded by AO090005000078.
- oxalate_C2H2O4 => formate_CH2O2 + CO2_CO2 in the cytosol. Oxalate decarboxylase (EC 4.1.1.2), encoded by AO090010000631.
- H2O_H2O + oxaloacetate_C4H4O5 => oxalate_C2H2O4 + acetate_C2H4O2 in the cytosol. Carboxyphosphonoenolpyruvate phosphonomutase (EC 3.7.1.1), encoded by AO090005001508.
- (S)-malate_C4H6O5 + NAD(+)_C21H27N7O14P2 <=> NADH_C21H29N7O14P2 + oxaloacetate_C4H4O5 in the cytosol. NAD-dependent malate dehydrogenase (EC 1.1.1.37), encoded by AO090701000013.
- NAD(+)_C21H27N7O14P2 + tartrate_C4H5O6 <=> 2-hydroxy-3-oxosuccinic acid_C4H4O6 + NADH_C21H29N7O14P2 in the cytosol. Tartrate dehydrogenase (EC 1.1.1.93), encoded by AO090020000210.
- NAD(+)_C21H27N7O14P2 + tartrate_C4H5O6 <=> 2-hydroxy-3-oxosuccinic acid_C4H4O6 + NADH_C21H29N7O14P2 in the cytosol. Tartrate dehydrogenase (EC 1.1.1.93), encoded by AO090003000929.
- 2-hydroxy-3-oxosuccinic acid_C4H4O6 + NAD(+)_C21H27N7O14P2 => D-glycerate_C3H6O4 + NADH_C21H29N7O14P2 + CO2_CO2 in the cytosol. Oxaloglycolate reductase (decarboxylating) (EC 1.1.1.92), no gene assigned.
- isocitrate_C6H8O7 + NADP(+)_C21H28N7O17P3 => 2-oxoglutarate_C5H6O5 + NADPH_C21H30N7O17P3 + CO2_CO2 in the cytosol. NADP-dependent isocitrate dehydrogenase (EC 1.1.1.42), encoded by AO090005001404.
- isocitrate_C6H8O7 + NADP(+)_C21H28N7O17P3 => NADPH_C21H30N7O17P3 + CO2_CO2 + 2-oxoglutarate_C5H6O5 in the peroxisome. NADP-dependent isocitrate dehydrogenase (EC 1.1.1.42), encoded by AO090005001404.
- H2O_H2O + oxaloacetate_C4H4O5 + acetyl-CoA_C23H38N7O17P3S <=> coenzyme A_C21H36N7O16P3S + citrate_C6H8O7 in the mitochondria. Citrate synthase (EC 2.3.3.1), encoded by AO090012000318.
- H2O_H2O + oxaloacetate_C4H4O5 + acetyl-CoA_C23H38N7O17P3S <=> coenzyme A_C21H36N7O16P3S + citrate_C6H8O7 in the mitochondria. Citrate synthase (EC 2.3.3.1), encoded by AO090010000170.
- citrate_C6H8O7 <=> H2O_H2O + cis-aconitate_C6H6O6 in the mitochondria. Aconitate hydratase (EC 4.2.1.3), encoded by AO090001000642.
- citrate_C6H8O7 <=> H2O_H2O + cis-aconitate_C6H6O6 in the mitochondria. Aconitate hydratase (EC 4.2.1.3), encoded by AO090001000484.
- citrate_C6H8O7 <=> H2O_H2O + cis-aconitate_C6H6O6 in the mitochondria. Aconitate hydratase (EC 4.2.1.3), encoded by AO090005000045.
- citrate_C6H8O7 <=> H2O_H2O + cis-aconitate_C6H6O6 in the mitochondria. Aconitate hydratase (EC 4.2.1.3), encoded by ZY085753.
- H2O_H2O + cis-aconitate_C6H6O6 <=> isocitrate_C6H8O7 in the mitochondria. Aconitate hydratase (EC 4.2.1.3), encoded by AO090005000045.
- NAD(+)_C21H27N7O14P2 + isocitrate_C6H8O7 => NADH_C21H29N7O14P2 + 2-oxoglutarate_C5H6O5 + CO2_CO2 in the mitochondria. NAD-dependent isocitrate dehydrogenase (EC 1.1.1.41), encoded by AO090003000008 and AO090012000629.
- NAD(+)_C21H27N7O14P2 + coenzyme A_C21H36N7O16P3S + 2-oxoglutarate_C5H6O5 => NADH_C21H29N7O14P2 + hydrogen_H2 + succinyl-CoA_C25H40N7O19P3S + CO2_CO2 in the mitochondria. Dihydrolipoamide S-succinyltransferase complex (EC 1.2.4.2, 2.3.1.61, 1.8.1.4), encoded by (((((AO090003001055 and AO090005001170) and AO090005001171) and AO090005001173) and AO090005001174) and AO090020000008) and AO090011000486.
- NAD(+)_C21H27N7O14P2 + (S)-malate_C4H6O5 <=> NADH_C21H29N7O14P2 + oxaloacetate_C4H4O5 in the mitochondria. NAD-dependent malate dehydrogenase (EC 1.1.1.37), encoded by AO090005000438.
- H2O_H2O + oxaloacetate_C4H4O5 + acetyl-CoA_C23H38N7O17P3S <=> coenzyme A_C21H36N7O16P3S + citrate_C6H8O7 in the mitochondria. Citrate synthase (EC 2.3.3.1), encoded by AO090102000627.
- citrate_C6H8O7 <=> H2O_H2O + cis-aconitate_C6H6O6 in the mitochondria. Aconitate hydratase (EC 4.2.1.3), encoded by AO090003000415.
- H2O_H2O + cis-aconitate_C6H6O6 <=> isocitrate_C6H8O7 in the mitochondria. Aconitate hydratase (EC 4.2.1.3), encoded by AO090001000484.
- NADP(+)_C21H28N7O17P3 + isocitrate_C6H8O7 => NADPH_C21H30N7O17P3 + 2-oxoglutarate_C5H6O5 + CO2_CO2 in the mitochondria. NADP-dependent isocitrate dehydrogenase (EC 1.1.1.42), encoded by AO090005001404.
- H2O_H2O + cis-aconitate_C6H6O6 <=> isocitrate_C6H8O7 in the mitochondria. Aconitate hydratase (EC 4.2.1.3), encoded by AO090001000484.
- H2O_H2O + cis-aconitate_C6H6O6 <=> isocitrate_C6H8O7 in the mitochondria. Aconitate hydratase (EC 4.2.1.3), encoded by AO090003000415.
- H2O_H2O + cis-aconitate_C6H6O6 <=> isocitrate_C6H8O7 in the mitochondria. Aconitate hydratase (EC 4.2.1.3), encoded by ZY085753.
- H2O_H2O + fumarate_C4H4O4 <=> (S)-malate_C4H6O5 in the mitochondria. Fumarate hydratase (EC 4.2.1.2), encoded by AO090120000133.
- ADP_C10H15N5O10P2 + phosphate_H3O4P + succinyl-CoA_C25H40N7O19P3S <=> succinate_C4H6O4 + coenzyme A_C21H36N7O16P3S + ATP_C10H16N5O13P3 in the mitochondria. Succinate-CoA ligase (ADP-forming) (EC 6.2.1.5), encoded by (AO090038000330 and AO090206000040) and AO090023000354.
- phosphate_H3O4P + GDP_C10H15N5O11P2 + succinyl-CoA_C25H40N7O19P3S <=> succinate_C4H6O4 + coenzyme A_C21H36N7O16P3S + GTP_C10H16N5O14P3 in the mitochondria. Succinate-CoA ligase (GDP-forming) (EC 6.2.1.4), encoded by AO090009000644.
- succinate_C4H6O4 + ubiquinone <=> ubiquinol + fumarate_C4H4O4 in the mitochondria. Succinate dehydrogenase (flavoprotein subunit) (EC 1.3.5.1), encoded by ((AO090020000415 and AO090020000596) and AO090010000505) and ZY029275.
- FADH2_C27H35N9O15P2 + fumarate_C4H4O4 => succinate_C4H6O4 + FAD_C27H33N9O15P2 in the mitochondria. Fumarate reductase (flavoprotein subunit) (EC 1.3.99.1), encoded by AO090005000592.
- succinyl-CoA_C25H40N7O19P3S + acetoacetate_C4H6O3 => succinate_C4H6O4 + acetoacetyl-CoA_C25H40N7O18P3S in the mitochondria. Succinyl-CoA alpha-ketoacid-CoA transferase (EC 2.8.3.5), encoded by AO090124000071.
- succinyl-CoA_C25H40N7O19P3S + acetoacetate_C4H6O3 => succinate_C4H6O4 + acetoacetyl-CoA_C25H40N7O18P3S in the mitochondria. Succinyl-CoA alpha-ketoacid-CoA transferase (EC 2.8.3.5), encoded by AO090009000195.
- succinyl-CoA_C25H40N7O19P3S + acetoacetate_C4H6O3 => succinate_C4H6O4 + acetoacetyl-CoA_C25H40N7O18P3S in the mitochondria. Succinyl-CoA alpha-ketoacid-CoA transferase (EC 2.8.3.5), encoded by AO090003000943.

Genes: AO090012000318, AO090010000170, AO090001000642, AO090001000484, AO090005000045, AO090102000627, ZY085753, AO090003000415, AO090010000085, AO090010000623, AO090138000044, AO090003000831, AO090026000735, AO090005000592, AO090038000330, AO090206000040, AO090023000354, AO090020000415, AO090020000596, AO090010000505, ZY029275, AO090124000071, AO090009000644, AO090005000078, AO090011000368, AO090010000631, AO090023000508, AO090003001032, AO090009000219, AO090003000008, AO090012000629, AO090701000233, AO090005001404, AO090023000205, AO090023000206, AO090009000557, AO090701000316, AO090005001508, AO090003001055, AO090005001170, AO090005001171, AO090005001173, AO090005001174, AO090020000008, AO090011000486, AO090009000195, AO090003000943, AO090009000285, AO090701000013, AO090005000438, AO090120000133, AO090020000210, AO090003000929, AO090012000231